Reaction: 2-oxoglutarate + O2 + L-proline residue = CO2 + succinate + Procollagen trans-4-hydroxy-L-proline
Not balanced or not checked.
Compounds:
- 2-oxoglutarate (MNXM1368744; chebi:16810), C5H4O5, charge -2, SMILES O=C([O-])CCC(=O)C(=O)[O-]
- O2 (MNXM735438; chebi:15379), O2, charge 0, SMILES O=O
- L-proline residue (MNXM738619; chebi:50342), C5H7NO*2, charge 0, SMILES [*]C(=O)[C@@H]1CCCN1[*]
- CO2 (MNXM13; chebi:16526), CO2, charge 0, SMILES O=C=O
- succinate (MNXM25; chebi:30031), C4H4O4, charge -2, SMILES O=C([O-])CCC(=O)[O-]
- Procollagen trans-4-hydroxy-L-proline (MNXM7700; keggC:C04398), C6H8N2O3*2, charge 0, SMILES [*]NC(=O)[C@@H]1C[C@@H](O)CN1C([*])=O

The same reaction in each source database:
- ModelSEED: O2 + 2-Oxoglutarate + Procollagen L-proline = CO2 + Succinate + Procollagen trans-4-hydroxy-L-proline

Names: Procollagen-L-proline,2-oxoglutarate:oxygen oxidoreductase (4-hydroxylating); (4-hydroxylating); Procollagen-L-proline,2-oxoglutarate:oxygen oxidoreductase; R03219; procollagen-proline 4-dioxygenase
EC numbers: 1.14.11.2 (procollagen-proline 4-dioxygenase)
Source identifiers: ModelSEED rxn06346
MetaNetX MNXR148059
